iLJ478: Pantothenate and CoA Metabolism
Organism: Thermotoga maritima MSB8
8 reactions and 7 genes.

- 3-Methyl-2-oxobutanoate + H2O + 5,10-Methylenetetrahydrofolate → 2-Dehydropantoate + 5,6,7,8-Tetrahydrofolate in the cytosol. 3-methyl-2-oxobutanoate hydroxymethyltransferase (EC 2.1.2.11), encoded by panB [TM1728].
- 2-Dehydropantoate + H+ + NADPH → NADP+ + (R)-Pantoate in the cytosol. 2-dehydropantoate 2-reductase (EC 1.1.1.169), encoded by TM0550.
- Beta-Alanine + ATP + (R)-Pantoate → AMP + H+ + (R)-Pantothenate + Diphosphate in the cytosol. Pantothenate synthase (EC 6.3.2.1), encoded by panC [TM1077].
- ATP + (R)-Pantothenate → D-4'-Phosphopantothenate + ADP + H+ in the cytosol. Pantothenate kinase (EC 2.7.1.33), encoded by TM0883.
- D-4'-Phosphopantothenate + CTP + L-Cysteine → N-((R)-4-Phosphopantothenoyl)-L-cysteine + CMP + H+ + Diphosphate in the cytosol. Phosphopantothenate-cysteine ligase (EC 6.3.2.5), encoded by TM1687.
- N-((R)-4-Phosphopantothenoyl)-L-cysteine + H+ → CO2 + Pantetheine 4'-phosphate in the cytosol. Phosphopantothenoylcysteine decarboxylase (EC 4.1.1.36), encoded by TM1687.
- ATP + H+ + Pantetheine 4'-phosphate ⇌ Dephospho-CoA + Diphosphate in the cytosol. Pantetheine-phosphate adenylyltransferase (EC 2.7.7.3), encoded by coaD [TM0741].
- ATP + Dephospho-CoA → ADP + CoA + H+ in the cytosol. Dephospho-CoA kinase (EC 2.7.1.24), encoded by coaE [TM1387].

Genes: coaE, TM0550, panB, panC, TM0883, TM1687, coaD